Regulon: BglR3 regulon
Organism: Caulobacter crescentus CB15
Source: RegPrecise 3
Regulator type: Transcription factor
Size: 2 genes in 2 operons
Method: comparative genomics reconstruction; positions are relative to the first gene's start codon
Biological process: Beta-glucosides utilization
Effector: Beta-glucoside; Glucose
Regulator family: LacI
Regulator locus tag: CC2316
Regulog: BglR3 - Caulobacterales

Regulated operons:
Operon bglR3
  Site: GATCTACGACGTCGCCGCGA at 14 (score 5.8)
  bglR3 (CC2316): Transcriptional regulator of beta-glucoside utilization, LacI family
Operon bglT
  Site: TCGCGGCGACGTCGTAGATC at -200 (score 5.8)
  bglT (CC2315): Putative beta-glucoside permease, MFS superfamily
